Pathway figure: Hippo/YAP signaling pathway in colorectal cancer: regulatory mechanisms and potential drug exploration
Paper: Hippo/YAP signaling pathway in colorectal cancer: regulatory mechanisms and potential drug exploration. Lingqiu Zhang, et al. Front Oncol. 2025;15(NA). PMC12221920, F3
Automatic matches of the figure's words to Homo sapiens gene names (unchecked): MPDZ, LOXL1, MST1, SCRIB, LATS2, LATS1, NFATC2, AJUBA

Caption: Targeting upstream kinases of the Hippo signaling pathway to regulate CRC
